N-terminal N,N,N-trimethyl-L-alanyl-L-prolyl-L-lysyl-[protein] (cpd42602) in ModelSEED biochemistry

Formed in:
- S-Adenosyl-L-methionine + N-terminal N,N-dimethyl-L-alanyl-L-prolyl-L-lysyl-[protein] <=> S-Adenosyl-homocysteine + H+ + N-terminal N,N,N-trimethyl-L-alanyl-L-prolyl-L-lysyl-[protein] (rxn53749)
- 3 S-Adenosyl-L-methionine + N-terminal L-alanyl-L-prolyl-L-lysyl-[protein] <=> 3 S-Adenosyl-homocysteine + 3 H+ + N-terminal N,N,N-trimethyl-L-alanyl-L-prolyl-L-lysyl-[protein] (rxn53750)